MOGS: innate immunity interactions
Curated in InnateDB. Organism: Homo sapiens.

- MOGS interacts with CXCR4 (physical association). anti tag coimmunoprecipitation, epithelial cell, embryonic kidney cell line, PMID 17715399